MNXR154147: 8-methyl-trans-dec-2-enoyl-ACP NAD oxidoreductase A-specific

Reaction: 8-methyl-decanoyl-ACP (MNXM1092021) + NADP(+) (MNXM5) = 8-methyl-trans-dec-2-enoyl-ACP (MNXM1092022) + NADPH (MNXM738702)
Not balanced or not checked.

The same reaction in each source database:
- BiGG 8MT2ACP (8-methyl-trans-dec-2-enoyl-ACP NAD oxidoreductase A-specific): Nicotinamide adenine dinucleotide phosphate + 8-methyl-decanoyl-ACP = H+ + Nicotinamide adenine dinucleotide phosphate - reduced + 8-methyl-trans-dec-2-enoyl-ACP
